Propanoate metabolism (SABIO-RK pathway)
Class: Carbohydrate Metabolism

1. Acetyl-CoA + Malonate <-> Acetate + Malonyl-CoA
2. L-Valine <-> (S)-Methylmalonate semialdehyde
3. (2S,3R)-3-Hydroxybutane-1,2,3-tricarboxylate <-> Pyruvate + Succinate
   methylisocitrate lyase (EC 4.1.3.30): Aspergillus nidulans mclA (C8V9Y5), mclA (Q599M3); Escherichia coli prpB (P77541); Salmonella typhimurium
   isocitrate lyase (EC 4.1.3.1): Neurospora crassa; Pseudomonas indigofera; Saccharomyces cerevisiae ICL1 (P28240)
   cofactors: Mg2+
4. (2S,3R)-3-Hydroxybutane-1,2,3-tricarboxylate <-> H2O + (Z)-But-2-ene-1,2,3-tricarboxylate
   2-methylisocitrate dehydratase (EC 4.2.1.99): Escherichia coli acnB (P36683)
5. Glycerone phosphate <-> Phosphate + Methylglyoxal
   methylglyoxal synthase (EC 4.2.3.3): Escherichia coli mgsA (P0A731)
   activators (+): 2-Phosphoglycolate
   inhibitors (-): 2-Phosphoglycolate; Diphosphate; Phosphoglycolohydroxamate
6. ATP + Acetyl-CoA + Hydrogencarbonate <-> ADP + Phosphate + Malonyl-CoA
   acetyl-CoA carboxylase (EC 6.4.1.2): Alopecurus myosuroides; Elaeis guineensis; Escherichia coli accD (P0A9Q5), accA (P0ABD5), accB (P0ABD8), accC (P24182); Festuca rubra; Gallus gallus ACAC (P11029); Homo sapiens ACACB (O00763), ACACA (Q13085); Rattus norvegicus Acacb (Q1HEC0); Zea mays
   biotin carboxylase (EC 2.1.3.15 6.3.4.14): Mycobacterium tuberculosis accD4 (O53578), accE5 (P96886), accA3 (P96890), accD5 (P9WQH7)
   activators (+): Citrate
   inhibitors (-): Fluazifop; Moiramide B; Palmitoyl-CoA; Quizalofop
   cofactors: Biotin; Mg2+
7. ATP + Hydrogencarbonate + Propanoyl-CoA <-> ADP + Phosphate + (S)-2-Methyl-3-oxopropanoyl-CoA
   propionyl-CoA carboxylase (EC 6.4.1.3): Homo sapiens PCCA (P05165), PCCB (P05166)
   acetyl-CoA carboxylase (EC 6.4.1.2): Alopecurus myosuroides; Festuca rubra; Zea mays
8. NAD+ + 1,2-Propanediol <-> NADH + H+ + L-Lactaldehyde
9. 1,2-Propanediol <-> H2O + Propanal
10. S-Adenosyl-L-methionine <-> 5'-Deoxy-5'-(methylthio)adenosine + 1-Aminocyclopropane-1-carboxylate
   1-aminocyclopropane-1-carboxylate synthase (EC 4.4.1.14): Arabidopsis thaliana ACS2 (Q06402), ACS5 (Q37001), ACS4 (Q43309), ACS9 (Q9M2Y8), ACS11 (Q9S9U6), ACS6 (Q9SAR0), ACS7 (Q9STR4), ACS8 (Q9T065); Malus domestica ACS-1 (P37821); Pichia pastoris; Vigna radiata ACS5 (Q01912)
   inhibitors (-): Aminoethoxyvinylglycine; Sinefungin
   cofactors: Pyridoxal phosphate
11. L-Alanine + 3-Oxopropanoate <-> Pyruvate + beta-Alanine
12. 2-Oxoglutarate + beta-Alanine <-> L-Glutamate + 3-Oxopropanoate
   4-aminobutyrate transaminase (EC 2.6.1.19): Rattus norvegicus Abat (P50554)
   inhibitors (-): 4-Aminobutanoate
13. Coenzyme A + 2-Methylcitrate <-> H2O + Oxaloacetate + Propanoyl-CoA
   2-methylcitrate synthase (EC 2.3.3.5): Arthrobacter sp. gltA (O34002)
   citrate (Si)-synthase (EC 2.3.3.1): Saccharomyces cerevisiae CIT3 (P43635)
14. 2-Methylcitrate <-> H2O + (Z)-But-2-ene-1,2,3-tricarboxylate
   2-methylcitrate dehydratase (EC 4.2.1.79): Escherichia coli prpD (P77243)
15. NAD+ + 2-Hydroxybutyrate <-> NADH + H+ + 2-Oxobutyrate
   L-lactate dehydrogenase (EC 1.1.1.27): Geobacillus stearothermophilus ldh (P00344); Homo sapiens LDHB (P07195); Pediococcus damnosus; Plasmodium falciparum; Toxoplasma gondii
   D-lactate dehydrogenase (EC 1.1.1.28): Lactobacillus delbrueckii subsp. bulgaricus ldhA (P26297); Lactobacillus helveticus P30901; Lactobacillus pentosus P26298; Lactobacillus plantarum; Pediococcus damnosus
   Acting on the CH-OH group of donors (EC 1.1): Enterococcus faecalis
   With NAD(+) or NADP(+) as acceptor (EC 1.1.1): Escherichia coli metB (P00935); Lactobacillus delbrueckii subsp. bulgaricus hdhA (Q48534)
   (R)-2-hydroxyacid dehydrogenase (EC 1.1.1.272): Enterococcus faecalis
16. ATP + Coenzyme A + Butanoate <-> Diphosphate + AMP + Butanoyl-CoA
   acetate---CoA ligase (EC 6.2.1.1): Homo sapiens; Methanothermobacter thermautotrophicus
   propionate---CoA ligase (EC 6.2.1.17): Ralstonia solanacearum prpE (Q8XZ86); Salmonella enterica
   butyrate---CoA ligase (EC 6.2.1.2): Homo sapiens ACSM2B (Q68CK6)
17. Coenzyme A + 2-Oxobutyrate + Oxidized ferredoxin <-> CO2 + Propanoyl-CoA + Reduced ferredoxin
18. Propanoate + Lactoyl-CoA <-> L-Lactate + Propanoyl-CoA
19. Lactoyl-CoA <-> H2O + Acryloyl-CoA
20. NAD+ + 1-Propanol <-> NADH + H+ + Propanal
   alcohol dehydrogenase (EC 1.1.1.1): Desulfovibrio gigas Q9R593; Equus caballus P00327; Homo sapiens ADH1B (P00325), ADH1C (P00326); Macaca mulatta ADH1A (P28469); Moraxella sp. P81786; Sulfolobus solfataricus adh (P39462)
   aldehyde reductase (EC 1.1.1.21): Candida intermedia; Candida tenuis
   alcohol dehydrogenase (NADP+) (EC 1.1.1.2): Saccharomyces cerevisiae
   3(or 17)beta-hydroxysteroid dehydrogenase (EC 1.1.1.51): Homo sapiens HSD17B10 (Q99714)
   aldehyde dehydrogenase (NAD+) (EC 1.2.1.3): Equus caballus
21. Propynoate + PQQH2 <-> H2O + 2-Propyn-1-al + PQQ
22. 2-Propyn-1-al + PQQH2 <-> 2-Propyn-1-ol + PQQ
23. Propanoyl-CoA + Electron-transferring flavoprotein <-> Acryloyl-CoA + Reduced electron-transferring flavoprotein
24. 2-Methylmalonyl-CoA <-> CO2 + Propanoyl-CoA
   carboxymethylproline synthase (EC 2.3.1.226): Erwinia carotovora carB (Q9XB60)
25. H2O + 2-Methylmalonyl-CoA <-> Coenzyme A + Methylmalonate
   (S)-methylmalonyl-CoA hydrolase (EC 3.1.2.17): Rattus norvegicus
   acyl-CoA hydrolase (EC 3.1.2.20): Homo sapiens ACOT13 (Q9NPJ3)
   inhibitors (-): Acetyl-CoA; Butanoyl-CoA; Decanoyl-CoA; Glutaryl-CoA; Heptanoyl-CoA; Hexanoyl-CoA; Malonyl-CoA; Nonanoyl-CoA; Octanoyl-CoA; Palmitoyl-CoA; Propanoyl-CoA; Succinyl-CoA; Tridecanoyl-CoA; n-Valeryl-CoA
26. ATP + Coenzyme A + Acrylate <-> Diphosphate + AMP + Acryloyl-CoA
   acetate---CoA ligase (EC 6.2.1.1): Saccharomyces cerevisiae ACS2 (P52910), ACS1 (Q01574)
   propionate---CoA ligase (EC 6.2.1.17): Ralstonia solanacearum prpE (Q8XZ86); Salmonella enterica
   3-hydroxypropionyl-CoA synthase (EC 6.2.1.36): Metallosphaera sedula Msed_1456 (A4YGR1)
27. H2O + NADP+ + Malondialdehyde <-> H+ + NADPH + 3-Oxopropanoate
   aldehyde dehydrogenase [NAD(P)+] (EC 1.2.1.5): Homo sapiens ALDH3A1 (P30838)
28. Malonyl-CoA <-> CO2 + Acetyl-CoA
   malonyl-CoA decarboxylase (EC 4.1.1.9): Bos taurus; Homo sapiens MLYCD (O95822); Rattus norvegicus Mlycd (Q920F5)
   carboxymethylproline synthase (EC 2.3.1.226): Erwinia carotovora carB (Q9XB60)
   naringenin-chalcone synthase (EC 2.3.1.74): Medicago sativa CHS2 (P30074)
29. Pyruvate + Malonyl-CoA <-> Acetyl-CoA + Oxaloacetate
30. H2O + NADP+ + Malonyl-CoA <-> H+ + NADPH + O2 + 3-Oxopropionyl-CoA
31. Acetate + Acetoacetyl-CoA <-> Acetyl-CoA + Acetoacetate
   butyrate---acetoacetate CoA-transferase (EC 2.8.3.9): Clostridium acetobutylicum ctfB (P23673), ctfA (P33752); Clostridium sp.
   acetate CoA-transferase (EC 2.8.3.8): Escherichia coli
   inhibitors (-): S-(3-Oxobutyl)-CoA
   cofactors: Mg2+
32. ATP + Coenzyme A + Acetate <-> Diphosphate + AMP + Acetyl-CoA
   acetate---CoA ligase (EC 6.2.1.1): Bacillus subtilis acsA (P39062); Escherichia coli acs (P27550), acs (Q8FAY8), acs (Q8X5T5); Methanothermobacter thermautotrophicus; Methanothrix thermoacetophila acsA (A0B8F1); Saccharomyces cerevisiae ACS2 (P52910), ACS1 (Q01574); Salmonella enterica acs (Q8ZKF6)
   propionate---CoA ligase (EC 6.2.1.17): Ralstonia solanacearum prpE (Q8XZ86); Salmonella enterica
   cofactors: Mg2+
33. NAD+ + Coenzyme A + (S)-Methylmalonate semialdehyde <-> NADH + H+ + CO2 + Propanoyl-CoA
   methylmalonate-semialdehyde dehydrogenase (acylating) (EC 1.2.1.27): Rattus norvegicus Aldh6a1 (Q02253)
34. NAD+ + Coenzyme A + (S)-Methylmalonate semialdehyde <-> NADH + H+ + (R)-2-Methyl-3-oxopropanoyl-CoA
35. Pyruvate + (S)-2-Methyl-3-oxopropanoyl-CoA <-> Oxaloacetate + Propanoyl-CoA
36. Coenzyme A + GTP + Succinate <-> Phosphate + GDP + Succinyl-CoA
   succinate---CoA ligase (GDP-forming) (EC 6.2.1.4): Columba livia SUCLG1 (Q9YGD2), SUCLG2 (Q9YI36); Sus scrofa
37. ATP + Coenzyme A + Succinate <-> ADP + Phosphate + Succinyl-CoA
   succinate---CoA ligase (ADP-forming) (EC 6.2.1.5): Columba livia SUCLG1 (Q9YGD2), SUCLA2 (Q9YI37); Escherichia coli; Mycobacterium bovis; Mycobacterium smegmatis; Mycobacterium tuberculosis
38. NADH + H+ + Methylglyoxal <-> NAD+ + Hydroxyacetone
   aldehyde reductase (EC 1.1.1.21): Candida tenuis
   With NAD(+) or NADP(+) as acceptor (EC 1.1.1): Escherichia coli ydjG (P77256)
39. H+ + NADPH + Methylglyoxal <-> NADP+ + Hydroxyacetone
   sepiapterin reductase (EC 1.1.1.153): Rattus norvegicus Spr (P18297)
   With NAD(+) or NADP(+) as acceptor (EC 1.1.1): Arabidopsis thaliana AKR4C8 (O80944), AKR4C9 (Q0PGJ6), ChlADR1 (Q9FZ42), ChlADR2 (Q9SQR2), SDR2b (Q9ZUH5); Bacillus subtilis yhdN (P80874); Escherichia coli dkgB (P30863), yeaE (P76234), ydjG (P77256), gpr (Q46851), dkgA (Q46857)
   alcohol dehydrogenase (NADP+) (EC 1.1.1.2): Gallus gallus; Homo sapiens AKR1A1 (P14550)
   aldehyde reductase (EC 1.1.1.21): Cryptococcus flavus; Gallus gallus; Homo sapiens AKR1B1 (P15121)
   alcohol dehydrogenase (EC 1.1.1.1): Pyrococcus furiosus adhA (O73949)
   trans-1,2-dihydrobenzene-1,2-diol dehydrogenase (EC 1.3.1.20): Canis familiaris DHDH (Q9TV68); Macaca fuscata fuscata DHDH (Q7JK39)
   Succinic semialdehyde reductase (EC 1.1.1.n11): Mus musculus Akr7a2 (Q8CG76)
40. H2O + (S)-2-Methyl-3-oxopropanoyl-CoA <-> Coenzyme A + Methylmalonate
   (S)-methylmalonyl-CoA hydrolase (EC 3.1.2.17): Rattus norvegicus
41. (S)-2-Methyl-3-oxopropanoyl-CoA <-> CO2 + Propanoyl-CoA
   ethylmalonyl-CoA decarboxylase (EC 4.1.1.94): Mus musculus Echdc1 (Q9D9V3)
   inhibitors (-): ATP
42. NADP+ + L-Lactaldehyde <-> H+ + NADPH + Methylglyoxal
   aldehyde reductase (EC 1.1.1.21): Homo sapiens AKR1B10 (O60218), AKR1B1 (P15121)
   methylglyoxal reductase (NADPH-dependent) (EC 1.1.1.283): Saccharomyces cerevisiae
43. NAD+ + H2O + Propanal <-> NADH + H+ + Propanoate
   aldehyde dehydrogenase (NAD+) (EC 1.2.1.3): Bos taurus; Equus caballus ALDH2 (P12762); Homo sapiens ALDH1A1 (P00352), ALDH2 (P05091), ALDH9A1 (P49189), ALDH7A1 (P49419); Oryctolagus cuniculus; Ovis aries; Rattus norvegicus Aldh3a1 (P11883), Aldh2 (P11884), Aldh1a7 (P13601), Aldh1a1 (P51647), Aldh9a1 (Q9JLJ3)
   aldehyde dehydrogenase [NAD(P)+] (EC 1.2.1.5): Homo sapiens ALDH3A1 (P30838); Rattus norvegicus; Saccharomyces cerevisiae ALD5 (P40047), ALD4 (P46367)
   long-chain-aldehyde dehydrogenase (EC 1.2.1.48): Homo sapiens
   succinate-semialdehyde dehydrogenase (NAD+) (EC 1.2.1.24): Homo sapiens ALDH5A1 (P51649)
   With NAD(+) or NADP(+) as acceptor (EC 1.2.1): Rattus norvegicus Q7M053
   aminobutyraldehyde dehydrogenase (EC 1.2.1.19): Escherichia coli patD (P77674)
   lactaldehyde dehydrogenase (EC 1.2.1.22): Methanocaldococcus jannaschii MJ1411 (Q58806)
   L-aminoadipate-semialdehyde dehydrogenase (EC 1.2.1.31): Ctenopharyngodon idella aldh7a1 (P84463)
   2,5-dioxovalerate dehydrogenase (EC 1.2.1.26): Acinetobacter baylyi ACIAD0131 (Q6FFQ0)
   retinal dehydrogenase (EC 1.2.1.36): Homo sapiens ALDH1A1 (P00352); Oryctolagus cuniculus ALDH1A1 (Q8MI17)
   aldehyde dehydrogenase (NADP+) (EC 1.2.1.4): Saccharomyces cerevisiae ALD6 (P54115)
   L-glutamate gamma-semialdehyde dehydrogenase (EC 1.2.1.88): Homo sapiens
   activators (+): Mg2+
   inhibitors (-): ADPribose; Chloral hydrate; Disulfiram; Geranial; N,N'-Bis(dichloroacetyl)-1,8-octanediamine; S-Methyl-N,N-diethylthiocarbamate sulfoxide; cis-Citral; p-Chloromercuribenzoate
44. NAD+ + Coenzyme A + Propanal <-> NADH + H+ + Propanoyl-CoA
   acetaldehyde dehydrogenase (acetylating) (EC 1.2.1.10): Burkholderia xenovorans LB400 bphI (P51015), bphJ (Q79AF6)
   propanal dehydrogenase (CoA-propanoylating) (EC 1.2.1.87): Burkholderia xenovorans bphI (P51015), bphJ (Q79AF6); Thermus thermophilus bphI (P51015), TTHB247 (Q53WH9), TTHB246 (Q53WI0)
   butanal dehydrogenase (EC 1.2.1.57): Clostridium acetobutylicum
45. H2O + 1-Aminocyclopropane-1-carboxylate <-> NH3 + 2-Oxobutyrate
   1-aminocyclopropane-1-carboxylate deaminase (EC 3.5.99.7): Pseudomonas putida acdS (Q5PWZ8)
46. Coenzyme A + beta-Alanine <-> H2O + beta-Alanyl-CoA
47. 3-Oxopropanoate <-> H2O + Propynoate
48. NAD+ + Coenzyme A + 3-Oxopropanoate <-> NADH + H+ + CO2 + Acetyl-CoA
   malonate-semialdehyde dehydrogenase (acetylating) (EC 1.2.1.18): Prototheca zopfii; Rattus norvegicus Aldh6a1 (Q02253)
   methylmalonate-semialdehyde dehydrogenase (acylating) (EC 1.2.1.27): Bacillus subtilis iolA (P42412)
49. NADP+ + Coenzyme A + 3-Oxopropanoate <-> H+ + NADPH + CO2 + Acetyl-CoA
50. NADP+ + Coenzyme A + 3-Oxopropanoate <-> H+ + NADPH + Malonyl-CoA
51. NADP+ + Propanoyl-CoA <-> H+ + NADPH + Acryloyl-CoA
   acrylyl-CoA reductase (NADPH) (EC 1.3.1.84): Sulfolobus tokodaii STK_04800 (Q975C8)
52. Phosphate + Propanoyl-CoA <-> Coenzyme A + Propanoyl phosphate
53. Phosphate + O2 + 2-Oxobutyrate <-> H2O + CO2 + Propanoyl phosphate
54. NADH + H+ + CO2 + 2-Oxobutyrate <-> NAD+ + D-erythro-3-Methylmalate
55. Coenzyme A + 2-Oxobutyrate <-> Formate + Propanoyl-CoA
56. NADH + H+ + Acryloyl-CoA <-> NAD+ + Propanoyl-CoA
   acrylyl-CoA reductase (NADH) (EC 1.3.1.95): Clostridium propionicum
57. NAD+ + H2O + 2-Propyn-1-al <-> NADH + H+ + Propynoate
58. Methylmalonate <-> (S)-Methylmalonate semialdehyde
59. Acetyl-CoA + Propanoate <-> Acetate + Propanoyl-CoA
   glutaconate CoA-transferase (EC 2.8.3.12): Acidaminococcus fermentans gctA (Q59111), gctB (Q59112)
   succinyl-CoA:acetate CoA-transferase (EC 2.8.3.18): Acetobacter aceti
60. 2 Acetyl-CoA <-> Coenzyme A + Acetoacetyl-CoA
   acetyl-CoA C-acetyltransferase (EC 2.3.1.9): Arabidopsis thaliana PED1 (Q56WD9); Candida tropicalis PACTA (Q12598); Clostridium acetobutylicum thlA (P45359); Enterococcus faecalis EF_1364 (Q835L3), mvaE (Q9FD70); Helianthus annuus; Homo sapiens ACAT1 (P24752); Rattus norvegicus Acat1 (P17764), Acat2 (Q5XI22); Rhizobium sp. (Cicer); Sus scrofa LCTHIO (Q9TUF6); Thermus thermophilus; Zoogloea ramigera
   acetyl-CoA C-acyltransferase (EC 2.3.1.16): Candida tropicalis P33290; Escherichia coli fadA (P21151), fadB (P21177); Helianthus annuus; Mycobacterium tuberculosis fadA5 (I6XHI4), fadA6 (I6XHJ3); Rattus norvegicus Acaa1b (P07871), Scp2 (P11915), Acaa2 (P13437), Acaa1a (P21775)
   [acyl-carrier-protein] S-acetyltransferase (EC 2.3.1.38): Streptomyces collinus
   activators (+): K+; KCl; NaCl
   cofactors: Mg2+
61. Acetoacetate <-> CO2 + Acetone
   acetoacetate decarboxylase (EC 4.1.1.4): Rattus norvegicus
62. (R)-2-Methyl-3-oxopropanoyl-CoA <-> Succinyl-CoA
   methylmalonyl-CoA mutase (EC 5.4.99.2): Homo sapiens MMUT (P22033); Propionibacterium freudenreichii subsp. shermanii mutA (P11652), mutB (P11653)
   cofactors: Coenzyme B12
63. (R)-2-Methyl-3-oxopropanoyl-CoA <-> (S)-2-Methyl-3-oxopropanoyl-CoA
   methylmalonyl-CoA epimerase (EC 5.1.99.1): Rattus norvegicus
   cofactors: Co2+
64. Succinyl-CoA + Propanoate <-> Succinate + Propanoyl-CoA
   succinyl-CoA:acetate CoA-transferase (EC 2.8.3.18): Acetobacter aceti
65. ATP + Propanoate <-> ADP + Propanoyl phosphate
   butyrate kinase (EC 2.7.2.7): Clostridium butyricum
   propionate kinase (EC 2.7.2.15): Salmonella typhimurium tdcD (O06961)
   acetate kinase (EC 2.7.2.1): Methanosarcina thermophila ackA (P38502)
   cofactors: Mg2+
66. ATP + Coenzyme A + Propanoate <-> ADP + Phosphate + Propanoyl-CoA
67. ATP + Coenzyme A + Propanoate <-> Diphosphate + AMP + Propanoyl-CoA
   acetate---CoA ligase (EC 6.2.1.1): Homo sapiens; Methanothermobacter thermautotrophicus; Saccharomyces cerevisiae ACS2 (P52910), ACS1 (Q01574); Salmonella enterica acs (Q8ZKF6)
   propionate---CoA ligase (EC 6.2.1.17): Bos taurus; Ralstonia solanacearum prpE (Q8XZ86); Rattus norvegicus; Salmonella enterica
   3-hydroxypropionyl-CoA synthase (EC 6.2.1.36): Metallosphaera sedula Msed_1456 (A4YGR1)
   inhibitors (-): Butanoate; Octanoate; Salicylate; p-Nitrobenzoate
68. ATP + Propanoate <-> Diphosphate + Propinol adenylate
69. beta-Alanyl-CoA <-> NH3 + Acryloyl-CoA
70. ATP + Coenzyme A + Propynoate <-> Diphosphate + AMP + Propynoyl-CoA
   acetate---CoA ligase (EC 6.2.1.1): Saccharomyces cerevisiae ACS2 (P52910), ACS1 (Q01574)
71. H+ + NADPH + Acetone <-> NADP+ + 2-Propanol
   carbonyl reductase (NADPH) (EC 1.1.1.184): Cavia porcellus; Mus musculus Cbr2 (P08074)
   alcohol dehydrogenase (EC 1.1.1.1): Pyrococcus furiosus adhA (O73949)
   alcohol dehydrogenase (NADP+) (EC 1.1.1.2): Lactobacillus brevis radh (Q84EX5)
72. Coenzyme A + Propinol adenylate <-> AMP + Propanoyl-CoA
73. NAD+ + 3-Hydroxypropanoate <-> NADH + H+ + 3-Oxopropanoate
   3-hydroxypropionate dehydrogenase (EC 1.1.1.59): Sus scrofa
74. 3-Hydroxypropanoyl-CoA <-> H2O + Acryloyl-CoA
   3-hydroxypropionyl-CoA dehydratase (EC 4.2.1.116): Metallosphaera sedula atpA (A4Y189)
   enoyl-CoA hydratase (EC 4.2.1.17): Homo sapiens ECHS1 (P30084)
75. ADP + Phosphate + 3-Hydroxypropanoyl-CoA <-> ATP + Coenzyme A + 3-Hydroxypropanoate
76. Coenzyme A + 3-Hydroxypropanoate <-> H2O + 3-Hydroxypropanoyl-CoA
   3-hydroxyisobutyryl-CoA hydrolase (EC 3.1.2.4): Rattus norvegicus
77. NADP+ + 3-Hydroxypropanoyl-CoA <-> H+ + NADPH + 3-Oxopropionyl-CoA